Organism: Homo sapiens
Location: Secreted; extracellular space; extracellular matrix
General function: Involved in extracellular matrix structural constituent
Specific function: Type I collagen is a member of group I collagen (fibrillar forming collagen)
Domains: COLFI; (PF01410), Collagen; (PF01391), VWC (PF00093)

Associated metabolites:
Calcium; Halofuginone (PMID 11099465)

Pathways:
Acenocoumarol Action Pathway (SMP00269); Alteplase Action Pathway (SMP00280); Aminocaproic Acid Action Pathway (SMP00286); Anistreplase Action Pathway (SMP00281); Aprotinin Action Pathway (SMP00288); Ardeparin Action Pathway (SMP00275); Argatroban Action Pathway (SMP00276); Bivalirudin Action Pathway (SMP00277); Coagulation (SMP00586); Dicoumarol Action Pathway (SMP00656); Dicumarol Action Pathway (SMP00270); Enoxaparin Action Pathway (SMP00272); Fondaparinux Action Pathway (SMP00273); Heparin Action Pathway (SMP00274); Lepirudin Action Pathway (SMP00278); Phenindione Action Pathway (SMP00655); Phenprocoumon Action Pathway (SMP00271); Reteplase Action Pathway (SMP00285); Streptokinase Action Pathway (SMP00282); Tenecteplase Action Pathway (SMP00283); Tranexamic Acid Action Pathway (SMP00287); Urokinase Action Pathway (SMP00284); Warfarin Action Pathway (SMP00268); Ximelagatran Action Pathway (SMP00279)

Gene Ontology:
Component: extracellular matrix part; collagen; extracellular region part
Function: structural molecule activity; extracellular matrix structural constituent

References:
PMID 15489334, PMID 14749390, PMID 9443882, PMID 2843432, PMID 3178743, PMID 6462220, PMID 2822714, PMID 2857713, PMID 3480516, PMID 2318855, PMID 2767050, PMID 5529814, PMID 2169412, PMID 4319110, PMID 2374517, PMID 6689127, PMID 6183642, PMID 2981843, PMID 3857621, PMID 2339700, PMID 7881420, PMID 8349697, PMID 3170557, PMID 3340531, PMID 2295701, PMID 1995349, PMID 2010058, PMID 9101290, PMID 1895312, PMID 3016737, PMID 3108247, PMID 3667599, PMID 3403550, PMID 3244312, PMID 2470760, PMID 2745420, PMID 2777764, PMID 2511192, PMID 2913053, PMID 2794057, PMID 2116413, PMID 2211725, PMID 2035536, PMID 1953667, PMID 2036375, PMID 2037280, PMID 1988452, PMID 1874719, PMID 1718984, PMID 1939261, PMID 1770532, PMID 1870989, PMID 1634225, PMID 1511982, PMID 1460047, PMID 1737847, PMID 1613761, PMID 8456808, PMID 8456809, PMID 8339541, PMID 7679635, PMID 8223589, PMID 8100209, PMID 7691343, PMID 8364588, PMID 8094076, PMID 8349698, PMID 7520724, PMID 8019571, PMID 7961597, PMID 7982948, PMID 8669434, PMID 8786074, PMID 8723681, PMID 8841196, PMID 9101304, PMID 9143923, PMID 9600458, PMID 10627137, PMID 9535665, PMID 10408781, PMID 10739762, PMID 8988177, PMID 12660034, PMID 15864348, PMID 16879195, PMID 16705691, PMID 16786509, PMID 16566045, PMID 16638323, PMID 17211858, PMID 17206620, PMID 17875077, PMID 18272325, PMID 18670065, PMID 18996919

Protein: Collagen alpha-1(I) chain (gene COL1A1, UniProt P02452, HMDBP01757, locus 17q21.33); also called Alpha-1 type I collagen